Ortholog: hydrazine synthase subunit
KEGG ortholog K20933
EC: 1.7.2.7

Reactions catalysed
  Nitric oxide + Ammonia + 3 Ferrocytochrome c <=> Hydrazine + H2O + 3 Ferricytochrome c (R09799)

Pathways
  Nitrogen metabolism (map00910)
  Metabolic pathways (map01100)
  Microbial metabolism in diverse environments (map01120)
  Nitrogen cycle (map01310)

Modules
  Anammox, nitrite + ammonia => nitrogen (M00973)
  Nitrogen cycle (M01069)

Functional classification
  Enzymes > 1. Oxidoreductases > 1.7  Acting on other nitrogenous compounds as donors > 1.7.2  With a cytochrome as acceptor > 1.7.2.7  hydrazine synthase

Cross-references
  COG: COG1858

References
  Kartal B et al. Molecular mechanism of anaerobic ammonium oxidation. Nature 479:127-30 (2011) PMID:21964329
